Structure and signaling from the cilium and relationship with the autophagic pathway
Autophagy and regulation of cilia function and assembly. I Orhon, et al. Cell Death Differ. 2015 Mar;22(3):389-397. PMC4326575, Figure 1

Structure and signaling from the cilium and relationship with the autophagic pathway. Cilia are microtubule-based structures that project from the plasma membrane (PM) to the extracellular environment and act as sensory antennas. Cilia are formed of a basal body, a transition zone (transition fibers and ciliary necklace) and an axoneme. Inset A schematically shows the PC structure of nine microtubule doublets and the MC structure of nine microtubules doublets and two single central doublets. Inset B presents two ciliogenesis models for the PC: (1) Representation of the ciliogenesis in polarized cells, where the basal body docks directly to the PM. (2) Representation of the intracellular pathway during which a ciliary vesicle grows around the mother centriole and the axoneme. This vesicle later fuses with the PM and forms the ciliary pocket (in blue). The PC function as sensors signaling pathway ligands, which dock withreceptors (such as Ptc1 and PDGFRα) located on the axoneme, orions (e.g., Ca2+) to mediate transcription of target genes (see the text for details). PC also respond to mechanical stimuli (e.g., fluid flow/shear stress) via, for example, the recruitment of Lkb1 and AMPK at the axoneme and basal body, respectively, in order to regulate the cell volume through mTOR. Ciliogenesis and the autophagic pathway are interconnected. Several ciliary proteins are degraded by autophagy (see ). IFT20, which interacts with ATG16L, regulates the trafficking of ciliary components from the Golgi to the cilium. The table shows the localization of the ATG machinery induction in the basal body and/or in the axoneme in complete medium or upon serum starvation. ‘ND' means ‘not determined' (from results Pampliega et al.)

Possible Homo sapiens genes, matched automatically to the figure's text: PDGFRA, SMO, IFT20, MTOR, ULK1, ATG7, ATG5
